Causal activity model. Organism: Mus musculus.

1. activity of Gnat2 [mutant phenotype: PMID 30225342]
   is causally upstream of or within response to light intensity [mutant phenotype: PMID 30225342]

2. activity of Gnat2 [mutant phenotype: PMID 30225342]
   is causally upstream of or within visual behavior [mutant phenotype: PMID 30225342]

Gene products: Gnat2

Model: Gnat2 mouse PMID:30225342